Protein: HASPIN (histone H3 associated protein kinase)
Organism: Homo sapiens
Source: PhosphoSitePlus regulatory sites
Protein type: EC 2.7.11.1; KINASE; Kinase, protein; Protein kinase, Other; Protein kinase, Ser/Thr (non-receptor)
UniProt: Q8TF76

Modified sites with a known effect (1):
- T128 phosphorylation: RPPQKCStPCGPLRL | function: molecular association, regulation; phosphorylation | process: cell cycle regulation | protein binding: PLK1 (induced) | note: Haspin phosphorylation at PLK1 sites | PMID 24413556
